Enzyme: C1QA
Organism: Homo sapiens
Modification: cleavage
Protein name: Complement C1q subcomponent subunit A

Substrates and sites (the sources may list a subunit or partner of the modifying enzyme):
C2: Ser20 [SIGNOR; PMID 31331124]; Arg243 [SIGNOR; PMID 31331124]
C4A: Arg679 [SIGNOR; PMID 9087411]; Arg756 [SIGNOR; PMID 9087411]; Gly1446 [SIGNOR; PMID 9087411]
C4B+2: Arg679 [SIGNOR; PMID 9087411]; Arg756 [SIGNOR; PMID 9087411]; Gly1446 [SIGNOR; PMID 9087411]